R 115866
Mus musculus, Comparative Toxicogenomics Database, MeSH C406527

R 115866 results in decreased expression of protein:
- Ddx4, Kit, Sycp3 (PMID 39121937)

R 115866 results in increased expression of mRNA:
- Stra8 (PMID 16461896)
